A glycan

## Properties
Mass: 618.6
Composition: (Gal)1 (LRha)1 (Man)1 (Tyv)1

Name of this glycan: (Gal)1 (LRha)1 (Man)1 (Tyv)1
KEGG glycan G08199

## Cross-references
CCSD
GlyTouCan: G72734EB
JCGGDB: JCGG-STR013802
